Cimetidine
Macaca fascicularis, Comparative Toxicogenomics Database, MeSH D002927

Interactions in context:
- Probenecid inhibits the reaction [SLC22A8 protein results in increased uptake of Cimetidine] (PMID 16291876)
- SLC22A8 protein results in increased uptake of Cimetidine (PMID 16291876)
